6,7-dihydroxyflavone
Mus musculus, Comparative Toxicogenomics Database, MeSH C485383

6,7-dihydroxyflavone results in increased phosphorylation of protein:
- Akt1, Mapk1, Mapk3, Ntrk2 (PMID 20133810)

6,7-dihydroxyflavone results in decreased expression of protein:
- Bace1 (PMID 21900882)

Interactions in context:
- 6,7-dihydroxyflavone inhibits the reaction [BACE1 protein results in increased cleavage of APP protein] (PMID 21900882)
- 6,7-dihydroxyflavone inhibits the reaction [1-Methyl-4-phenyl-1,2,3,6-tetrahydropyridine results in increased activity of CASP3 protein] (PMID 20133810)
- 6,7-dihydroxyflavone inhibits the reaction [tert-Butylhydroperoxide results in increased cleavage of CASP3 protein] (PMID 38053484)
- 6,7-dihydroxyflavone inhibits the reaction [tert-Butylhydroperoxide results in decreased expression of HMOX1 protein] (PMID 38053484)
- 6,7-dihydroxyflavone binds to and results in increased activity of NTRK2 protein (PMID 20133810)
- 6,7-dihydroxyflavone promotes the reaction [NTRK2 protein binds to NTRK2 protein] (PMID 20133810)
- staurosporine aglycone inhibits the reaction [6,7-dihydroxyflavone results in increased phosphorylation of NTRK2 protein] (PMID 20133810)
- 6,7-dihydroxyflavone inhibits the reaction [tert-Butylhydroperoxide results in increased cleavage of PARP1 protein] (PMID 38053484)
- 6,7-dihydroxyflavone inhibits the reaction [Methamphetamine results in decreased expression of SLC6A3] (PMID 23934209)
- ANA 12 compound inhibits the reaction [6,7-dihydroxyflavone inhibits the reaction [Methamphetamine results in decreased expression of SLC6A3]] (PMID 23934209)

Effects on cell and tissue processes:
- 6,7-dihydroxyflavone inhibits the reaction [tert-Butylhydroperoxide results in increased apoptotic process], in RAW 264.7 Cells (PMID 38053484)
- 6,7-dihydroxyflavone inhibits the reaction [tert-Butylhydroperoxide results in decreased cellular metabolic process], in RAW 264.7 Cells (PMID 38053484)
- 6,7-dihydroxyflavone inhibits the reaction [[Hydrogen Peroxide affects lipid oxidation] which results in increased abundance of Malondialdehyde], in RAW 264.7 Cells (PMID 38053484)
- 6,7-dihydroxyflavone inhibits the reaction [[Lipopolysaccharides affects lipid oxidation] which results in increased abundance of Malondialdehyde], in RAW 264.7 Cells (PMID 38053484)
- 6,7-dihydroxyflavone inhibits the reaction [[tert-Butylhydroperoxide affects lipid oxidation] which results in increased abundance of Malondialdehyde], in RAW 264.7 Cells (PMID 38053484)
- 6,7-dihydroxyflavone results in increased memory, in Brain (PMID 21900882)
- 6,7-dihydroxyflavone results in increased memory, in Hippocampus (PMID 24614170)
- 6,7-dihydroxyflavone results in increased negative regulation of apoptotic process, in Basal Forebrain, Cell Line (PMID 20133810)
- 6,7-dihydroxyflavone inhibits the reaction [Staurosporine results in increased positive regulation of apoptotic process], in Basal Forebrain, Cell Line (PMID 20133810)
- 6,7-dihydroxyflavone results in increased positive regulation of dendritic spine development, in CA1 Region, Hippocampal, Pyramidal Cells (PMID 24614170)
- 6,7-dihydroxyflavone inhibits the reaction [Methamphetamine results in increased positive regulation of locomotion involved in locomotory behavior] (PMID 23934209)
- 6,7-dihydroxyflavone inhibits the reaction [Methamphetamine results in increased positive regulation of microglial cell activation], in Brain (PMID 23934209)
- 6,7-dihydroxyflavone inhibits the reaction [1-Methyl-4-phenyl-1,2,3,6-tetrahydropyridine results in increased positive regulation of neuron apoptotic process], in Substantia Nigra, Dopaminergic Neurons (PMID 20133810)
- 6,7-dihydroxyflavone inhibits the reaction [Kainic Acid results in increased positive regulation of neuron apoptotic process], in Hippocampus (PMID 20133810)
- 6,7-dihydroxyflavone results in increased positive regulation of neurotrophin TRK receptor signaling pathway, in Hippocampus (PMID 21900882, 24614170)
- 6,7-dihydroxyflavone results in increased positive regulation of neurotrophin TRK receptor signaling pathway, in Brain (PMID 20133810)
- 6,7-dihydroxyflavone inhibits the reaction [[Hydrogen Peroxide results in increased reactive oxygen species metabolic process] which results in increased abundance of Reactive Oxygen Species], in RAW 264.7 Cells (PMID 38053484)
- 6,7-dihydroxyflavone inhibits the reaction [[Lipopolysaccharides results in increased reactive oxygen species metabolic process] which results in increased abundance of Reactive Oxygen Species], in RAW 264.7 Cells (PMID 38053484)
- 6,7-dihydroxyflavone inhibits the reaction [[tert-Butylhydroperoxide results in increased reactive oxygen species metabolic process] which results in increased abundance of Reactive Oxygen Species], in RAW 264.7 Cells (PMID 38053484)
- 6,7-dihydroxyflavone inhibits the reaction [Hydrogen Peroxide results in decreased superoxide dismutase activity], in RAW 264.7 Cells (PMID 38053484)
- 6,7-dihydroxyflavone inhibits the reaction [tert-Butylhydroperoxide results in decreased superoxide dismutase activity], in RAW 264.7 Cells (PMID 38053484)
